Pathway figure: The two-component response regulator CpxR can become activated by two independent mechanisms
Paper: Inhibition of Acetyl Phosphate-dependent Transcription by an Acetylatable Lysine on RNA Polymerase. Bruno P. Lima, et al. J Biol Chem. 2012 Sep 14;287(38):32147-32160. PMC3442545, F1

Caption: The two-component response regulator CpxR can become activated by two independent mechanisms. A, activation by the cytoplasmic membrane sensor kinase CpxA. Upon activation by diverse extracytoplasmic signals, CpxA autophosphorylates on a conserved histidine residue, using ATP as its phosphoryl donor. Phospho-CpxA then acts as a phosphoryl donor to the response regulator CpxR, which autophosphorylates on the conserved aspartate residue (Asp-51). By homology to OmpR, phosphorylation of CpxR is predicted to expose its DNA-binding domain, which promotes binding to its target genes (, ). B, activation by AcP. In the absence of extracytoplasmic stimuli, CpxA functions as a net phosphatase, removing inorganic phosphate (Pi) from CpxR-P. Under these conditions, CpxR can become phosphorylated using as its phosphoryl donor AcP, the intermediate of the Pta-AckA pathway (, ). Phosphotransacetylase (Pta) converts acetyl-coenzyme A (AcCoA) to AcP, whereas acetate kinase (AckA) converts AcP to acetate (). Bent arrow, cpxP promoter. +1, transcription initiation site.
